Vitamin D
Rodentia, Comparative Toxicogenomics Database, MeSH D014807

Effects on cell and tissue processes:
- Vitamin D deficiency affects regulation of synaptic transmission, dopaminergic, in Brain (PMID 25448739)
